Biotin biosynthesis in Actinobacillus pleuropneumoniae serotype 5b (strain L20)

Class: Cofactor biosynthesis

Sub-pathway: biotin from 7,8-diaminononanoate
Step 2 of 2: Biotin synthase, gene bioB (APL_0117), UniProt A3MYI9, EC 2.8.1.6
  (4R,5S)-dethiobiotin + (sulfur carrier)-SH + 2 reduced [2Fe-2S]-[ferredoxin] + 2 S-adenosyl-L-methionine = (sulfur carrier)-H + biotin + 2 5'-deoxyadenosine + 2 L-methionine + 2 oxidized [2Fe-2S]-[ferredoxin] [RHEA:22060]
  Cofactors: [4Fe-4S] cluster, [2Fe-2S] cluster
  Evidence for the pathway: by sequence model
